EC 2.6.1.82: putrescine-2-oxoglutarate transaminase (BRENDA)
Reaction: 4-aminobutanal = 1-Pyrroline + H2O
Class: Transferases > Transferring nitrogenous groups > Transaminases
Synonyms: PatA, PATase, putrescine transaminase, putrescine-alpha-ketoglutarate transaminase, putrescine:2-oxoglutarate aminotransferase, YgjG, YjgG
KEGG pathways: Arginine and proline metabolism
MetaCyc pathways: L-lysine degradation I; L-lysine degradation X; putrescine degradation I; putrescine degradation IV; putrescine degradation V; spermine and spermidine degradation II; superpathway of ornithine degradation

Prieto-Santos, M.I.; Martin-Checa, J.; Balane-Fouce, R.; Garrido-Pertierra, A. A pathway for putrescine catabolism in Escherichia coli (1986), Biochim. Biophys. Acta, 880, 242-244.
Organisms: Escherichia coli
Protein: K-12 strain K10
Substrates and products: putrescine + 2-oxoglutarate -> L-glutamate + 4-aminobutanal
KM: 0.0225 mM for putrescine
Specific activity: 0.000001 µmol/min/mg (wild type, growth with succinate as carbon source and NH3 as nitrogen source); 0.000003 µmol/min/mg (gamma-aminobutyrate+ mutant, growth with gamma-aminobutyrate as carbon source and NH3 as nitrogen source); 0.000006 µmol/min/mg (gamma-aminobutyrate+ mutant, growth with succinate as carbon source and NH3 as nitrogen source); 0.000007 µmol/min/mg (gamma-aminobutyrate+ mutant, growth with gamma-aminobutyrate as carbon and nitrogen source); 0.000064 µmol/min/mg (putrescine+ mutant, growth with putrescine as carbon source and NH3 as nitrogen source); 0.000076 µmol/min/mg (putrescine+ mutant, growth with putrescine as carbon and nitrogen source)
pH optimum: 7.2 (in 0.1 mM phosphate buffer)
pH range: 3-10
Names used: putrescine-alpha-ketoglutarate transaminase

Samsonova, N.N.; Smirnov, S.V.; Altman, I.B.; Ptitsyn, L.R. Molecular cloning and characterization of Escherichia coli K12 ygjG gene (2003), BMC Microbiol., 3, 2.
Organisms: Escherichia coli
Protein: patA (P42588) (patA (P42588): K12; patA (P42588): MG1655 (K-12 lambda-F-))
Reaction and mechanism: 4-aminobutanal = 1-pyrroline + H2O ((1b)); putrescine + 2-oxoglutarate = 4-aminobutanal + L-glutamate ((1a))
Substrates and products: agmatine + 2-oxoglutarate -> ? (2% activity); alpha-ketobutyric acid + putrescine -> L-aspartate + 4-aminobutanal (38% activity); cadaverine + 2-oxoglutarate -> L-glutamate + 5-aminopentanal (97% activity); L-ornithine + 2-oxoglutarate -> ? (2% activity); putrescine + 2-oxoglutarate -> L-glutamate + 4-aminobutanal (putrescine best amino group donor for the enzyme, 100% activity); pyruvate + putrescine -> L-alanine + 4-aminobutanal (12% activity); spermidine + 2-oxoglutarate -> ? (32% activity)
KM: 9.2 mM for putrescine; 19 mM for 2-oxoglutaric acid
Specific activity: 0.047 µmol/min/mg (highest activity in cell extracts grown under nitrogen limitation); 2.16 µmol/min/mg (essential level of glutamate formation activity in crude cells of BL21(DE3) harboring pET-Ht-ORF2); 11.68 µmol/min/mg (purified enzyme with yield of 81%)
Molecular weight: 52000 Da (SDS-PAGE, 49600 Da for ORF2 coding protein and 2100 Da for His6-tag leader peptide)
pH optimum: 9 (in Tris-HCl buffer)
Temperature optimum: 60 °C
Temperature range: 20-80 °C
Storage: -70°C, phosphate buffer, pH 7.4, 15% glycerol, until required
Cloning: expression in Escherichia coli TG1 and BL21 (DE3)
Purification: 95% purified by immobilized-metal affinity chromatography
Names used: PATase; YgjG

Samsonova, N.N.; Smirnov, S.V.; Novikova, A.E.; Ptitsyn, L.R. Identification of Escherichia coli K12 YdcW protein as a gamma-aminobutyraldehyde dehydrogenase (2005), FEBS Lett., 579, 4107-4112.
Organisms: Escherichia coli
Protein: K12 strain
Substrates and products: putrescine + 2-oxoglutarate -> L-glutamate + 4-aminobutanal (coupling action of Escherichia coli YgjG putrescine transaminase and YdcW dehydrogenase)
Names used: putrescine transaminase; YgjG

Ninnis, R.L.; Spall, S.K.; Talbo, G.H.; Truscott, K.N.; Dougan, D.A. Modification of PATase by L/F-transferase generates a ClpS-dependent N-end rule substrate in Escherichia coli (2009), EMBO J., 28, 1732-1744.
Organisms: Escherichia coli
Natural substrates and products: only modified PATase is a ClpS-dependent ClpAP substrate
Localisation: cytosol
Post-translational modification: the N-terminal modification of PATase is generated by a specificity of leucyl/phenylalanyltRNA-protein transferase, in which various combinations of primary destabilising residues (Leu and Phe) are attached to the N-terminal Met. This modification of PATase is essential not only for its recognition by ClpS, but also determines the stability of the protein in vivo
Names used: PATase

Yeo, S.J.; Jeong, J.H.; Yu, S.N.; Kim, Y.G. Crystallization and preliminary X-ray crystallographic analysis of YgjG from Escherichia coli (2012), Acta Crystallogr. Sect. F, 68, 1070-1072.
Organisms: Escherichia coli
Protein: patA (P42588)
Cofactors: pyridoxal 5'-phosphate
Subunits: homodimer (2 * 50700, gel filtration)
Molecular weight: 50700 Da (2 * 50700, gel filtration); 100000 Da (gel filtration)
Crystal structure: hanging-drop vapour-diffusion method, PEG 3350, pH 7.5
Cloning: His-tagged protein expressed in Escherichia coli B834 (DE3)
Purification: immobilized metal ion affinity chromatography (Ni2+), anion-exchange chromatography, gel filtration
Names used: putrescine:2-oxoglutarate aminotransferase; YgjG

Jorge, J.M.; Leggewie, C.; Wendisch, V.F. A new metabolic route for the production of gamma-aminobutyric acid by Corynebacterium glutamicum from glucose (2016), Amino Acids, 48, 2519-253.
Organisms: Escherichia coli
Protein: patA (P42588)
Application: synthesis (a route for the production of GABA via putrescine in Corynebacterium glutamicum. A putrescine-producing recombinant Corynebacterium glutamicum strain is converted into a GABA producing strain by heterologous expression of putrescine transaminase PatA and gamma-aminobutyraldehyde dehydrogenase PatD genes from Escherichia coli. The resultant strain produces 5.3 g per l of GABA. GABA production is improved further by adjusting the concentration of nitrogen in the culture medium, by avoiding the formation of the by-product N-acetylputrescine and by deletion of the genes for GABA catabolism and GABA re-uptake. GABA accumulation by this strain is increased by 5% to 8.0 g per l, and the volumetric productivity is increased to 0.31 g per l and h)
Names used: PatA

Kim, Y.S.; Shin, H.C.; Lee, J.H. Two mechanisms for putrescine-dependent transcriptional expression of the putrescine aminotransferase gene, ygjG, in Escherichia coli (2014), Arch. Microbiol., 196, 611-618.
Organisms: Escherichia coli
Function: physiological function (a knockout mutation in alternative sigma factor, rpoS, abolishes putrescine-dependent ygjG-lacZ expression. RpoS overexpression induces ygjG-lacZ expression with putrescine supplementation but not without supplementation. The loss of putrescine-dependent ygjG-lacZ expression induced by rpoS is completely restored under nitrogen-starvation conditions. The putrescine-dependent expression of ygjG-lacZ under this condition is clearly dependent on alternative sigma factor, rpoN, and its cognate activator ntrC)

Slabu, I.; Galman, J.; Weise, N.; Lloyd, R.; Turner, N. Putrescine transaminases for the synthesis of saturated nitrogen heterocycles from polyamines (2016), ChemCatChem, 8, 1038-1042.
Organisms: Bacillus mycoides, Escherichia coli, Priestia megaterium, Priestia megaterium WSH-002
Protein: A0A0B5S7N0 [Bacillus mycoides]; patA (P42588) [Escherichia coli]
Substrates and products: enzyme prefers diaminoalkanes as substrates and thereby generates cyclic imines from the omega-amino aldehyde intermediates [Priestia megaterium, Escherichia coli, Bacillus mycoides, Priestia megaterium WSH-002]
Application: synthesis (enzyme prefers diaminoalkanes as substrates and thereby generates cyclic imines from the omega-amino aldehyde intermediates. The addition of a mild chemical reducing agent rapidly reduces the imine intermediate in situ to furnish a range of N-heterocycle products) [Priestia megaterium, Escherichia coli, Bacillus mycoides]
Names used: PatA [Escherichia coli]; YgjG [Priestia megaterium, Escherichia coli, Bacillus mycoides]

Cha, H.; Jeong, J.; Rojviriya, C.; Kim, Y. Structure of putrescine aminotransferase from Escherichia coli provides insights into the substrate specificity among class III aminotransferases (2014), PLoS ONE, 9, e113212.
Organisms: Escherichia coli
Protein: patA (P42588)
Crystal structure: crystal structures of YgjG at 2.3 and 2.1 A resolutions for the free and putrescine-bound enzymes, respectively. YgjG forms a dimer that adopts a class III pyridoxal 5'-phosphate-dependent aminotransferase fold. Structures of YgjG and other class III aminotransferases are similar. YgjG has an additional N-terminal helical structure that partially contributes to a dimeric interaction with the other subunit via a helix-helix interaction. The YgjG substrate-binding site entrance size and charge distribution are smaller and more hydrophobic than other class III aminotransferases
Names used: PatA; YjgG

Wilding, M.; Scott, C.; Newman, J.; Peat, T.S. Crystal structure of a putrescine aminotransferase from Pseudomonas sp. strain AAC (2017), Acta Crystallogr. Sect. F, 73, 29-35 .
Organisms: Pseudomonas sp., Pseudomonas sp. AAC
Natural substrates and products: putrescine + 2-oxoglutarate -> 1-pyrroline + L-glutamate + H2O [Pseudomonas sp., Pseudomonas sp. AAC]
Substrates and products: 12-aminododecanoic acid + 2-oxoglutarate -> ? [Pseudomonas sp., Pseudomonas sp. AAC]; the activity of KES24511 is determined using an alanine dehydrogenase enzyme-coupled assay, the purified protein exhibited activity with two substrates, putrescine and 12-aminododecanoic acid, with pyruvate as the co-substrate for transamination. The transaminase reaction co-product (L-alanine) is converted in situ by the dehydrogenase in an NAD+-dependent oxidation, and nicotinamide conversion is spectrophotometrically monitored by the change in UV absorbance at 340 nm [Pseudomonas sp., Pseudomonas sp. AAC]; putrescine + 2-oxoglutarate -> 1-pyrroline + L-glutamate + H2O (overall reaction) [Pseudomonas sp., Pseudomonas sp. AAC]
Cofactors: pyridoxal 5'-phosphate (PLP, the the PLP cofactor is typically covalently bound in the active site to a lysine residue in an internal aldimine conformation) [Pseudomonas sp.]
Inhibitors (-): gabaculine (a transaminase suicide inhibitor) [Pseudomonas sp.]
Function: metabolism (the enzyme KES24511 is involved in the amino alkanoate catabolism of the 12-aminododecanoic acid-metabolizing Pseudomonas sp. strain AAC) [Pseudomonas sp.]
Thermal stability: 62.3 °C (Tm of KES24511 in 50 mM Tris chloride, pH 8.0, 200 mM NaCl) [Pseudomonas sp.]
Crystal structure: purified recombinant His-tagged enzyme, sitting drop vapour diffusion metod, mixing of 150 nl of 10.5 mg/ml protein in 25 mM Tris chloride, 137 mM NaCl, and 3 mM KCl, pH 8.0, with 150 nl of reservoir solution containing 0.066 M calcium acetate, 18% w/v PEG MME 5000, 0.1 M Tris chloride, pH 7.6, and equilibration against 0.5 ml of reservoir solution, at 20°C, method optimization, X-ray diffraction structure determination analysis at 2.07 A resolution, molecular replacement method, structure modelling using the structure of a Chromobacterium violaceum omega transaminase monomer (PDB ID 4a6t) as the search model [Pseudomonas sp.]
Cloning: recombinant His-tagged enzyme expression in Escherichia coli strain Rosetta 2 (DE3) as soluble protein [Pseudomonas sp.]
Purification: recombinant soluble His-tagged enzyme from Escherichia coli strain Rosetta 2 (DE3) microfluidized cell extract by nickel affinity chromatography, gel filtration, and ultrafiltration [Pseudomonas sp.]
Names used: FG99_07980 [Pseudomonas sp.]; KES24511 [Pseudomonas sp.]; putrescine aminotransferase [Pseudomonas sp.]

Galman, J.L.; Gahloth, D.; Parmeggiani, F.; Slabu, I.; Leys, D.; Turner, N.J. Characterization of a putrescine transaminase from Pseudomonas putida and its application to the synthesis of benzylamine derivatives (2018), Front. Bioeng. Biotechnol., 6, 205 .
Organisms: Pseudomonas putida, Pseudomonas putida NBRC 14161
Protein: A0A4P8GNL5 (i.e. Arthrobacter siderocapsulatus) [Pseudomonas putida, Pseudomonas putida NBRC 14161]
Natural substrates and products: putrescine + 2-oxoglutarate -> 1-pyrroline + L-glutamate + H2O [Pseudomonas putida, Pseudomonas putida NBRC 14161]
Substrates and products: 1H-indole-2-carbaldehyde + cadaverine -> 1-(1H-indol-2-yl)methanamine + piperideine + H2O [Pseudomonas putida, Pseudomonas putida NBRC 14161]; 1H-indole-2-carbaldehyde + isopropylamine -> 1-(1H-indol-2-yl)methanamine + acetone + H2O [Pseudomonas putida]; 2,3-dimethoxybenzaldehyde + cadaverine -> 3,5-dimethoxybenzylamine + piperideine + H2O [Pseudomonas putida]; 2,3-dimethoxybenzaldehyde + isopropylamine -> 2,3-dimethoxybenzylamine + acetone + H2O [Pseudomonas putida]; 2,4-dimethoxybenzaldehyde + cadaverine -> 2,4-dimethoxybenzylamine + piperideine + H2O [Pseudomonas putida]; 2,4-dimethoxybenzaldehyde + isopropylamine -> 2,4-dimethoxybenzylamine + acetone + H2O [Pseudomonas putida]; 2-(trifluoromethyl)benzaldehyde + cadaverine -> 2-(trifluoromethyl)benzylamine + piperideine + H2O [Pseudomonas putida]; 2-(trifluoromethyl)benzaldehyde + isopropylamine -> 2-(trifluoromethyl)benzylamine + acetone + H2O [Pseudomonas putida]; 2-formylbenzoic acid + cadaverine -> 2-(aminomethyl)benzoic acid + piperideine + H2O [Pseudomonas putida]; 2-formylbenzoic acid + isopropylamine -> 2-(aminomethyl)benzoic acid + acetone + H2O [Pseudomonas putida]; 2-formylbenzonitrile + cadaverine -> 2-(aminomethyl)benzonitrile + piperideine + H2O [Pseudomonas putida]; 2-formylbenzonitrile + isopropylamine -> 2-(aminomethyl)benzonitrile + acetone + H2O [Pseudomonas putida]; 2-methoxybenzaldehyde + cadaverine -> 2-methoxybenzylamine + piperideine + H2O [Pseudomonas putida]; 2-methoxybenzaldehyde + isopropylamine -> 2-methoxybenzylamine + acetone + H2O [Pseudomonas putida]; 2-methoxypyridine-3-carbaldehyde + cadaverine -> 1-(2-methoxypyridin-3-yl)methanamine + piperideine + H2O [Pseudomonas putida]; 2-methoxypyridine-3-carbaldehyde + isopropylamine -> 1-(2-methoxypyridin-3-yl)methanamine + acetone + H2O [Pseudomonas putida]; 2H-1,3-benzodioxole-4-carbaldehyde + cadaverine -> 1-(2H-1,3-benzodioxol-4-yl)methanamine + piperideine + H2O [Pseudomonas putida]; 2H-1,3-benzodioxole-4-carbaldehyde + isopropylamine -> 1-(2H-1,3-benzodioxol-4-yl)methanamine + acetone + H2O [Pseudomonas putida]; 3,4-difluorobenzaldehyde + cadaverine -> 3,4-difluorobenzylamine + piperideine + H2O [Pseudomonas putida]; 3,4-difluorobenzaldehyde + isopropylamine -> 3,4-difluorobenzylamine + acetone + H2O [Pseudomonas putida]; 3,5-dibromobenzaldehyde + cadaverine -> 3,5-dibromobenzylamine + piperideine + H2O [Pseudomonas putida]; 3,5-dibromobenzaldehyde + isopropylamine -> 3,5-dibromobenzylamine + acetone + H2O [Pseudomonas putida]; 3,5-dimethoxybenzaldehyde + cadaverine -> 3,5-dimethoxybenzylamine + piperideine + H2O [Pseudomonas putida, Pseudomonas putida NBRC 14161]; 3,5-dimethoxybenzaldehyde + isopropylamine -> 3,5-dimethoxybenzylamine + acetone + H2O [Pseudomonas putida]; 3-acetylbenzoic acid + cadaverine -> 3-(1-aminoethyl)benzoic acid + piperideine + H2O [Pseudomonas putida]; 3-acetylbenzoic acid + isopropylamine -> 3-(1-aminoethyl)benzoic acid + acetone + H2O [Pseudomonas putida]; 3-chlorobenzaldehyde + cadaverine -> 3-chlorobenzylamine + piperideine + H2O [Pseudomonas putida]; 3-chlorobenzaldehyde + isopropylamine -> 3-chlorobenzylamine + acetone + H2O [Pseudomonas putida]; 3-fluorobenzaldehyde + cadaverine -> 3-fluorobenzylamine + piperideine + H2O [Pseudomonas putida]; 3-fluorobenzaldehyde + isopropylamine -> 3-fluorobenzylamine + acetone + H2O [Pseudomonas putida]; 3-formylbenzonitrile + cadaverine -> 3-(aminomethyl)benzonitrile + piperideine + H2O [Pseudomonas putida]; 3-formylbenzonitrile + isopropylamine -> 3-(aminomethyl)benzonitrile + acetone + H2O [Pseudomonas putida]; 3-methoxybenzaldehyde + cadaverine -> 3-methoxybenzylamine + piperideine + H2O [Pseudomonas putida]; 3-methoxybenzaldehyde + isopropylamine -> 3-methoxybenzylamine + acetone + H2O [Pseudomonas putida]; 3-nitrobenzaldehyde + cadaverine -> 3-nitrobenzylamine + piperideine + H2O [Pseudomonas putida]; 3-nitrobenzaldehyde + isopropylamine -> 3-nitrobenzylamine + acetone + H2O [Pseudomonas putida]
Substrates and products: 4-acetylbenzoic acid + cadaverine -> 4-(1-aminoethyl)benzoic acid + piperideine + H2O [Pseudomonas putida]; 4-acetylbenzoic acid + isopropylamine -> 4-(1-aminoethyl)benzoic acid + acetone + H2O [Pseudomonas putida]; 4-chlorobenzaldehyde + cadaverine -> 4-chlorobenzylamine + piperideine + H2O [Pseudomonas putida]; 4-chlorobenzaldehyde + isopropylamine -> 4-chlorobenzylamine + acetone + H2O [Pseudomonas putida]; 4-fluorobenzaldehyde + cadaverine -> 4-fluorobenzylamine + piperideine + H2O [Pseudomonas putida]; 4-fluorobenzaldehyde + isopropylamine -> 4-fluorobenzylamine + acetone + H2O [Pseudomonas putida]; 4-formylbenzoic acid + cadaverine -> 4-(aminomethyl)benzoic acid + piperideine + H2O [Pseudomonas putida]; 4-formylbenzoic acid + isopropylamine -> 4-(aminomethyl)benzoic acid + acetone + H2O [Pseudomonas putida]; 4-formylbenzonitrile + cadaverine -> 4-(aminomethyl)benzonitrile + piperideine + H2O [Pseudomonas putida]; 4-formylbenzonitrile + isopropylamine -> 4-(aminomethyl)benzonitrile + acetone + H2O [Pseudomonas putida]; 4-nitrobenzaldehyde + cadaverine -> 4-nitrobenzylamine + piperideine + H2O [Pseudomonas putida]; 4-nitrobenzaldehyde + isopropylamine -> 4-nitrobenzylamine + acetone + H2O [Pseudomonas putida]; 5-chlorothiophene-2-carbaldehyde + cadaverine -> 1-(5-chlorothiophen-2-yl)methanamine + piperideine + H2O [Pseudomonas putida]; 5-chlorothiophene-2-carbaldehyde + isopropylamine -> 1-(5-chlorothiophen-2-yl)methanamine + acetone + H2O [Pseudomonas putida]; 5-formylthiophene-2-carboxylic acid + cadaverine -> 5-(aminomethyl)thiophene-2-carboxylic acid + piperideine + H2O [Pseudomonas putida]; 5-formylthiophene-2-carboxylic acid + isopropylamine -> 5-(aminomethyl)thiophene-2-carboxylic acid + acetone + H2O [Pseudomonas putida]; 5-methylfuran-2-carbaldehyde + cadaverine -> 1-(5-methylfuran-2-yl)methanamine + piperideine + H2O [Pseudomonas putida]; 5-methylfuran-2-carbaldehyde + isopropylamine -> 1-(5-methylfuran-2-yl)methanamine + acetone + H2O [Pseudomonas putida]; 6-acetylpyridine-2-carboxylic acid + cadaverine -> 6-(1-aminoethyl)pyridine-2-carboxylic acid + piperideine + H2O [Pseudomonas putida]; 6-acetylpyridine-2-carboxylic acid + isopropylamine -> 6-(1-aminoethyl)pyridine-2-carboxylic acid + acetone + H2O [Pseudomonas putida]; 6-methoxypyridine-3-carbaldehyde + cadaverine -> 1-(6-methoxypyridin-3-yl)methanamine + piperideine + H2O [Pseudomonas putida]; 6-methoxypyridine-3-carbaldehyde + isopropylamine -> 1-(6-methoxypyridin-3-yl)methanamine + acetone + H2O [Pseudomonas putida]; cadaverine + 2-oxoglutarate -> piperideine + L-glutamate + H2O [Pseudomonas putida]; isopropylamine + 2-oxoglutarate -> acetone + L-glutamate + H2O [Pseudomonas putida]; the enzyme shows dual substrate recognition for biogenic diamines (i.e. cadaverine) and readily available monoamines (i.e. isopropylamine) for the synthesis of benzylamine derivatives with excellent product conversions and extremely broad substrate tolerance. Biocatalytic synthesis of a range of substituted benzylamines mediated by Pp-SpuC in a coupled assay approach with cadaverine or isopropylamine as co-substrate at 50 mM Tris-HCl, pH 9.0, 30°C, 1 mM PLP, and 1% v/v DMSO, overview [Pseudomonas putida, Pseudomonas putida NBRC 14161]; putrescine + 2-oxoglutarate -> 1-pyrroline + L-glutamate + H2O (overall reaction) [Pseudomonas putida, Pseudomonas putida NBRC 14161]; quinoline-3-carbaldehyde + cadaverine -> 1-(quinolin-3-yl)methanamine + piperideine + H2O [Pseudomonas putida]; quinoline-3-carbaldehyde + isopropylamine -> 1-(quinolin-3-yl)methanamine + acetone + H2O [Pseudomonas putida]
Cofactors: pyridoxal 5'-phosphate (PLP) [Pseudomonas putida]
Function: evolution (the enzyme forms a dimer that adopts a class I transaminase fold comparable to other class III transaminases) [Pseudomonas putida]; metabolism (promiscuous role of Pseudomonas putida Pp-SpuC in metabolism) [Pseudomonas putida]; schematic representation of the amino acid residues forming the small and large binding pockets of Pp-SpuC around the external aldimine intermediate (PLP-substrate adduct). The model is based on the multiple sequence alignment analysis and on the active site structure of Vf-omega transaminase (PDB ID 4E3Q) [Pseudomonas putida]
Subunits: dimer (the enzyme forms a dimer that adopts a class I transaminase fold comparable to other class III transaminases) [Pseudomonas putida]
pH optimum: 8 [Pseudomonas putida]
pH range: 6.2-10.2 (activity range, profile overview) [Pseudomonas putida]
Temperature optimum: 60 °C [Pseudomonas putida]
Temperature range: 20-90 °C (activity range, profile overview. The activity of the enzyme significantly improves as the temperature increased to its suboptimum activity at 50°C, and reaches 100% optimum relative activity at 60°C. At higher temperature, it shows gradual denaturation but maintaining significant residual activity (77%) up to 70°C. Over 50% of maximal activity at 45-75°C) [Pseudomonas putida]
Thermal stability: 50 °C (purified recombinant enzyme in Tris-HCl, pH 8.0, half-life is 7.7 h) [Pseudomonas putida]; 60 °C (purified recombinant enzyme in Tris-HCl, pH 8.0, half-life is 37 min) [Pseudomonas putida]
Crystal structure: purified recombinant enzyme in apoform, sitting drop vapour diffusion method, best from 0.2 M MgCl2, 0.1 M Bis-Tris, pH 6.5, and 25% PEG 3350, at 20°C, X-ray diffraction structure determination analysis at 2.1 A resolution, molecular replacement method, structure modelling using the structure of aspartate aminotransferase from Pseudomonas sp. (PDB ID 5TI8) as the search model [Pseudomonas putida]
Cloning: gene spuC, recombinant expression of N-terminally His6-tagged enzyme in Escherichia coli strain BL21(DE3) [Pseudomonas putida]
Purification: recombinant N-terminally His6-tagged enzyme from Escherichia coli strain BL21(DE3) by nickel affinity chromatography and gel filtration [Pseudomonas putida]
Application: synthesis (putrescine transaminase Pp-SpuC application in the transamination of a comprehensive range of ketones/aldehydes for the production of a variety of benzylamine derivatives. Applications of enzyme Pp-SpuC as a biocatalyst with broad substrate tolerance) [Pseudomonas putida]
Names used: Pp-SpuC [Pseudomonas putida]; putrescine transaminase [Pseudomonas putida]; SpuC [Pseudomonas putida]